XIRP2 (Homo sapiens): relations recorded in Comparative Toxicogenomics Database
This database curates links between chemicals and genes. Its gene-to-gene pairs are inferred by rule, often only because both genes are linked to the same chemical, so the cited papers may not show a direct effect.

XIRP2 is affected by 2,2',4,4'-Tetrabromodiphenyl ether [PMID 31675489]; 2,4,6-tribromophenol [PMID 31675489]; 2,4-dibromophenyl 2,4,6-tribromophenyl ether [PMID 31675489]; 3,3',5,5'-tetrabromobisphenol A [PMID 31675489]; 4,4'-sulfonyldiphenol [PMID 33476716]; CGP 52608 [PMID 28238834]; Vincristine [PMID 23649840]; benzatropine [PMID 34122009]; benzo[a]pyrene [PMID 22316170, 27901495]; bisphenol A [PMID 31601247, 31675489]; coumarin [PMID 35688186]; decabromodiphenyl ether [PMID 31675489]; dioxygen [PMID 26516004]; doxorubicin [PMID 29803840, 30031762]; ethyl methanesulfonate [PMID 23649840]; formaldehyde [PMID 23649840]; fulvestrant [PMID 31601247]; haloperidol [PMID 34122009]; methyl methanesulfonate [PMID 23649840]; sunitinib [PMID 31533062]; valproic acid [PMID 24383497, 29154799].
XIRP2 is in a complex with RORA.